100125581 protein (gene 100125581, UniProt A6QQ06, BMDBP02324)

Organism: Bos taurus
Type: enzyme
General function: Involved in transcription factor activity

Associated metabolites
Zinc